Alcohol dehydrogenase 4 (ADH4, YGL256W, UniProt P10127); also called Alcohol dehydrogenase IV, ADHIV

Organism: Saccharomyces cerevisiae S288C
EC: 1.1.1.1
Location: Mitochondrion
General function: Involved in oxidoreductase activity
Specific function: Reduces acetaldehyde to ethanol during glucose fermentation. Specific for ethanol. Shows drastically reduced activity towards primary alcohols from 4 carbon atoms upward. Isomers of aliphatic alcohol, as well as secondary alcohols and glycerol are not used at all

Reactions
Ethanol + NAD <=> NADH + Acetaldehyde + hydron
2-Methylbutanal + NADH + hydron => NAD + 2-methylbutan-1-ol
NADH + Phenylacetaldehyde + hydron => NAD + 2-phenylethanol
NADH + 3-methylbutanal + hydron => NAD + isoamylol
NADH + isobutyraldehyde + hydron => NAD + isobutanol

Pathways
Fatty acid metabolism (PW002460); Tyrosine metabolism (PW002441); Fatty acid metabolism (ec00071); Glycine, serine and threonine metabolism (ec00260); Glycolysis / Gluconeogenesis (ec00010); Tyrosine metabolism (ec00350)

Metabolites
Acetaldehyde; NAD; Phenylacetaldehyde; NADH; Indoleacetaldehyde; NAD(+); isobutyraldehyde; 2-Methylbutanal; 3-methylbutanal; 2-methylbutan-1-ol; isoamylol; isobutanol; tryptophol; hydron; Ethanol

Gene Ontology
Function: metal ion binding; oxidoreductase activity; catalytic activity; binding; ion binding; cation binding
Process: oxidation reduction; metabolic process

References
PMID 2823079, PMID 8972578, PMID 9169869, PMID 3282541, PMID 10978274, PMID 10884426, PMID 14562095, PMID 14562106, PMID 17139254, PMID 16503288, PMID 17933919, PMID 17938904